TALDO1 deficiency: failed conversion of SH7P, GA3P to Fru(6)P, E4P

Organism: Homo sapiens
Source: Reactome R-HSA-6791055

Mutations in transaldolase 1 (TALDO1), an enzyme of the pentose phosphate pathway that normally mediates the reversible interconversion of sedoheptulose 7-phosphate and D-glyceraldehyde 3-phosphate to form D-fructose 6-phosphate and D-erythrose 4-phosphate, have been associated with congenital liver disease (Wamelink et al. 2008).
References, PMID: 18987987

Parent pathway: Pentose phosphate pathway disease

Steps:

1. Defective TALDO1 does not transform SH7P, GA3P to Fru(6)P, E4P
Failed reaction: it does not take place, and no products form. Normal inputs: GA3P + SH7P
Compartment: cytosol
Defective catalyst: TALDO1 mutant dimers, lacking its normal transaldolase activity (EC 2.2.1.2)
Defective TALDO1 (transaldolase 1) fails to transform sedoheptulose 7-phosphate (SH7P) and glyceraldehyde 3-phosphate (GA3P) to fructose 6-phosphate (Fru(6)P) and erythrose 4-phosphate (E4P). This defect has been associated with congenital liver disease and an array of other symptoms. The deficiency was first described by Verhoeven and colleagues (2001). Both the range and severity of these abnormalities are variable from patient to patient (Wamelink et al. 2008a; Eyaid et al. 2013). The three missense mutant alleles annotated here are associated with absence of detectable transaldolase activity in tissues from homozygous affected individuals (LeDuc et al. 2014; Verhoeven et al. 2005; Wamelink et al. 2008b).
Where:
  GA3P = D-glyceraldehyde 3-phosphate(2-)
  SH7P = sedoheptulose 7-phosphate(2-)
  TALDO1 mutant dimers = any of TALDO1 R192C dimer, TALDO1 R192H dimer, TALDO1 S171F dimer
  TALDO1 R192C dimer = complex of 2 TALDO1 R192C
  TALDO1 R192H dimer = complex of 2 TALDO1 R192H
  TALDO1 S171F dimer = complex of 2 TALDO1 S171F
References, PMID: 15877206, 18331807, 18987987, 11283793, 23315216, 24097415

Genes (1): TALDO1